Reaction: CO2 + 3-Methylpentanal = 2-Keto-4-methylhexanoic acid
Not balanced or not checked.
Compounds:
- CO2 (MNXM13; chebi:16526), CO2, charge 0, SMILES O=C=O
- 3-Methylpentanal (MNXM166209; sabiorkM:26087)
- 2-Keto-4-methylhexanoic acid (MNXM165952; sabiorkM:26088), C7H12O3, charge 0, SMILES CC[C@H](C)CC(=O)C(=O)O

The same reaction in each source database:
- SABIO-RK: 2-Keto-4-methylhexanoic acid = CO2 + 3-Methylpentanal

Names: pyruvate decarboxylase; benzoylformate decarboxylase
EC numbers: 4.1.1.1 (pyruvate decarboxylase); 4.1.1.7 (benzoylformate decarboxylase)
Source identifiers: SABIO-RK 10926
MetaNetX MNXR130162
